MNXR179135: ornithine cyclodeaminase

Reaction: L-proline (MNXM114) + NH4(+) (MNXM729302) = H(+) (MNXM1) + ornithine (MNXM741174)
Mass and charge balanced.
Compounds:
- L-proline (MNXM114; chebi:60039), C5H9NO2, charge 0, SMILES O=C([O-])[C@@H]1CCC[NH2+]1
- NH4(+) (MNXM729302; chebi:28938), H4N, charge 1, SMILES [H][N+]([H])([H])[H]
- H(+) (MNXM1; mnx:PROTON), H, charge 1, SMILES [H+]
- ornithine (MNXM741174; chebi:18257), C5H12N2O2, charge 0, SMILES NCCCC(N)C(=O)O

The same reaction in each source database:
- ModelSEED rxn30080 (ornithine cyclodeaminase; ORNCD): Ornithine = NH3 + L-Proline
